Reaction: Phosphatidylethanolamine (18:0/18:1(9Z)) [side 1] + H(+) [side 2] + ADP [side 2] + phosphate [side 2] = Phosphatidylethanolamine (18:0/18:1(9Z)) [side 2] + ATP [side 2] + H2O [side 2]
Mass and charge balanced. Transport between compartments.
Compounds:
- Phosphatidylethanolamine (18:0/18:1(9Z)) (MNXM146442; biggM:pe1801819Z)
- H(+) (MNXM1; mnx:PROTON), H, charge 1, SMILES [H+]
- ADP (MNXM40333; chebi:456216), C10H12N5O10P2, charge -3, SMILES NC1=NC=NC2=C1N=CN2[C@@H]1O[C@H](COP(=O)([O-])OP(=O)([O-])[O-])[C@@H](O)[C@H]1O
- phosphate (MNXM9; chebi:43474), HO4P, charge -2, SMILES [H]OP(=O)([O-])[O-]
- ATP (MNXM3; chebi:30616), C10H12N5O13P3, charge -4, SMILES NC1=NC=NC2=C1N=CN2[C@@H]1O[C@H](COP(=O)([O-])OP(=O)([O-])OP(=O)([O-])[O-])[C@@H](O)[C@H]1O
- H2O (WATER; mnx:WATER), H2O, charge 0, SMILES [H]O[H]

The same reaction in each source database:
- BiGG: ADP C10H12N5O10P2 [cytosol] + H+ [cytosol] + Phosphate [cytosol] + Phosphatidylethanolamine (18:0/18:1(9Z)) [extracellular] = ATP C10H12N5O13P3 [cytosol] + H2O H2O [cytosol] + Phosphatidylethanolamine (18:0/18:1(9Z)) [cytosol]
- ModelSEED: H2O [inside] + ATP [inside] + phosphatidylethanolamine (18:0/18:1(9Z)) [inside] = ADP [inside] + Phosphate [inside] + H+ [inside] + phosphatidylethanolamine (18:0/18:1(9Z)) [outside]

Names: Aminophospholipid translocase (pe1801819Z), extracellular; Aminophospholipid translocase (pe1801819Z); R_PE1801819Zt

Source identifiers: BiGG PE1801819Zt, ModelSEED rxn34429
MetaNetX MNXR102446
